Reaction: UDP (MNXM1102128) + beta-D-Gal-(1->4)-alpha-D-GlcNAc-di-trans,octa-cis-undecaprenyl diphosphate (MNXM1368187) + H(+) (MNXM1) = UDP-alpha-D-galactose (MNXM1104754) + N-acetyl-alpha-D-glucosaminyl-di-trans,octa-cis-undecaprenyl diphosphate (MNXM1363754)
Mass and charge balanced.

The same reaction in each source database:
- Rhea: N-acetyl-alpha-D-glucosaminyl-di-trans,octa-cis-undecaprenyl diphosphate + UDP-alpha-D-galactose = beta-D-Gal-(1->4)-alpha-D-GlcNAc-di-trans,octa-cis-undecaprenyl diphosphate + UDP + H(+)
- ModelSEED: UDP-galactose + Undecaprenyl diphospho N-acetyl-glucosamine = UDP + beta-D-Gal-(1->4)-alpha-D-GlcNAc-diphospho-ditrans,octacis-undecaprenol

Names: UDP-alpha-D-galactose:N-acetyl-alpha-D-glucosaminyl-diphospho-ditrans,octacis-undecaprenol beta-1,4-galactosyltransferase; UDP-Gal:alpha-D-GlcNAc-diphosphoundecaprenol beta-1,4-galactosyltransferase
EC numbers: 2.4.1.304 (UDP-Gal:alpha-D-GlcNAc-diphosphoundecaprenol beta-1,4-galactosyltransferase)
Source identifiers: Rhea 36751, ModelSEED rxn40231
MetaNetX MNXR196359
